hsa-miR-203a-5p
Organism: Homo sapiens
Identifier: MIMAT0031890

Regulation collected from pathway and interaction resources:
1. SNAI1 (Zinc finger protein SNAI1) represses transcription of hsa-miR-203a-5p [TransmiR; PMID 22514743, 24145190]
2. ZEB1 (Zinc finger E-box-binding homeobox 1) activates (majority of sources) or inhibits hsa-miR-203a-5p [TransmiR; PMID 19935649, 23175673]
3. CEBPB (CCAAT/enhancer-binding protein beta) represses transcription of hsa-miR-203a-5p [TransmiR; PMID 24994936]
4. CTNNB1 (Catenin beta-1) represses transcription of hsa-miR-203a-5p [TransmiR; PMID 26307673]
5. E2F1 (Transcription factor E2F1) induces transcription of hsa-miR-203a-5p [TransmiR; PMID 25216463]
6. GRHL2 (Grainyhead-like protein 2 homolog) induces transcription of hsa-miR-203a-5p [TransmiR; PMID 26887977]
7. IRF1 (Interferon regulatory factor 1) induces transcription of hsa-miR-203a-5p [TransmiR; PMID 25658920]
8. JUN (Transcription factor Jun) represses transcription of hsa-miR-203a-5p [TransmiR; PMID 25689935]
9. KLF4 (Krueppel-like factor 4) induces transcription of hsa-miR-203a-5p [TransmiR; PMID 27531889]
10. REST (RE1-silencing transcription factor) represses transcription of hsa-miR-203a-5p [TransmiR; PMID 28040710]
11. SNAI2 (Zinc finger protein SNAI2) represses transcription of hsa-miR-203a-5p [TransmiR; PMID 23447531]
12. TNF (Tumor necrosis factor) induces transcription of hsa-miR-203a-5p [TransmiR; PMID 24971753]
13. ZEB2 (Zinc finger E-box-binding homeobox 2) represses transcription of hsa-miR-203a-5p [TransmiR; PMID 27733346]